# hsa-miR-6733-5p

Organism: Homo sapiens
Source: miRTarBase
Content: experimentally tested microRNA to target interactions; genes are those of the organism named

Weak evidence from HITS-CLIP, PMID 19536157 (4):
ARL6IP4 MPEG1 PARVB ZNF460

Weak evidence from HITS-CLIP, PMID 22927820 (1):
SEPTIN6

Weak evidence from HITS-CLIP, PMID 23313552 (6):
CYB561, DCAF16, OCRL, ANGEL1, TGFBR1, KDELR1

Weak evidence from HITS-CLIP, PMID 23706177 (1):
TAF1D

Weak evidence from HITS-CLIP, PMID 23824327 (10):
RMDN1, TRIM14, TET3, DYRK4, BMPR1A, CISD1, AP1M1, METTL1, KCTD11, LACC1

Weak evidence from HITS-CLIP, PMID 27418678 (2):
MATCAP1, ZNF730

Weak evidence from PAR-CLIP, PMID 20371350 (16):
- CDT1 (chromatin licensing and DNA replication factor 1)
- COA1 (cytochrome c oxidase assembly factor 1)
- CPE (carboxypeptidase E)
- F2R (coagulation factor II thrombin receptor)
- FGF2 (fibroblast growth factor 2)
- KCNB1 (potassium voltage-gated channel subfamily B member 1)
- LRRC8B (leucine rich repeat containing 8 VRAC subunit B)
- NACC2 (NACC family member 2)
- PRRC2B (proline rich coiled-coil 2B)
- PTP4A1 (protein tyrosine phosphatase 4A1)
- RPH3A (rabphilin 3A)
- SESN3 (sestrin 3)
- SP1 (Sp1 transcription factor)
- THRAP3 (thyroid hormone receptor associated protein 3)
- UBE3C (ubiquitin protein ligase E3C)
- ZNF746 (zinc finger protein 746)

Weak evidence from PAR-CLIP, PMID 21572407 (11):
AKAP11, ATXN7L3B, DR1, EIF4A3, ENC1, EXT1, FYRD1, GNPTAB, GRB2, TRAPPC2, ZFP91

Weak evidence from PAR-CLIP, PMID 22012620 (7):
FRK, LDHD, NPEPPS, NXT2, PPP1R15B, RTTN, SPRING1

Weak evidence from PAR-CLIP, PMID 22100165 (7):
CMTM4, DPP6, KMT2A, PDHA1, POU3F2, TSTD2, WBP1L

Weak evidence from PAR-CLIP, PMID 23446348 (5):
CENPA PDGFRA SF3B3 UNG ZNF354B

Weak evidence from PAR-CLIP, PMID 23592263 (91):
- SSTR1 (somatostatin receptor 1)
- E2F2 (E2F transcription factor 2)
- AP3M2 (adaptor related protein complex 3 subunit mu 2)
- MRI1 (methylthioribose-1-phosphate isomerase 1)
- ZBTB33 (zinc finger and BTB domain containing 33)
- PDGFB (platelet derived growth factor subunit B)
- IPPK (inositol-pentakisphosphate 2-kinase)
- KIAA2013 (KIAA2013)
- MUL1 (mitochondrial E3 ubiquitin protein ligase 1)
- RGMB (repulsive guidance molecule BMP co-receptor b)
- WAC (WW domain containing adaptor with coiled-coil)
- PRSS16 (serine protease 16)
- GTPBP2 (GTP binding protein 2)
- SPSB1 (splA/ryanodine receptor domain and SOCS box containing 1)
- KLHL12 (kelch like family member 12)
- EIF5AL1 (eukaryotic translation initiation factor 5A like 1)
- SMG1 (SMG1 nonsense mediated mRNA decay associated PI3K related kinase)
- ZNF3 (zinc finger protein 3)
- BSCL2 (BSCL2 lipid droplet biogenesis associated, seipin)
- AR (androgen receptor)
- TBC1D2B (TBC1 domain family member 2B)
- TMBIM6 (transmembrane BAX inhibitor motif containing 6)
- CACNA2D2 (calcium voltage-gated channel auxiliary subunit alpha2delta 2)
- HMGXB3 (HMG-box containing 3)
- FAM217B (family with sequence similarity 217 member B)
- CDCA3 (cell division cycle associated 3)
- VPS35 (VPS35 retromer complex component)
- ARL10 (ARF like GTPase 10)
- HYOU1 (hypoxia up-regulated 1)
- ACVR1B (activin A receptor type 1B)
- HDLBP (high density lipoprotein binding protein)
- MGAT5B (alpha-1,6-mannosylglycoprotein 6-beta-N-acetylglucosaminyltransferase B)
- SLC2A14 (solute carrier family 2 member 14)
- RAP1GDS1 (Rap1 GTPase-GDP dissociation stimulator 1)
- BMP2 (bone morphogenetic protein 2)
- EHD1 (EH domain containing 1)
- ZNF827 (zinc finger protein 827)
- KNSTRN (kinetochore localized astrin (SPAG5) binding protein)
- BDNF-AS (BDNF antisense RNA)
- G3BP1 (G3BP stress granule assembly factor 1)
- LASP1 (LIM and SH3 protein 1)
- NRBP1 (nuclear receptor binding protein 1)
- RAB2B (RAB2B, member RAS oncogene family)
- RNF41 (ring finger protein 41)
- POGZ (pogo transposable element derived with ZNF domain)
- GATAD2A (GATA zinc finger domain containing 2A)
- GP5 (glycoprotein V platelet)
- AP1S1 (adaptor related protein complex 1 subunit sigma 1)
- LATS2 (large tumor suppressor kinase 2)
- FIZ1 (FLT3 interacting zinc finger 1)
- DYRK2 (dual specificity tyrosine phosphorylation regulated kinase 2)
- SLC35H1 (solute carrier family 35 member H1)
- ALKBH5 (alkB homolog 5, RNA demethylase)
- OGT (O-linked N-acetylglucosamine (GlcNAc) transferase)
- EPN1 (epsin 1)
- SFT2D2 (SFT2 domain containing 2)
- SDK1 (sidekick cell adhesion molecule 1)
- GLRA3 (glycine receptor alpha 3)
- E2F3 (E2F transcription factor 3)
- FOXC1 (forkhead box C1)
- STS (steroid sulfatase)
- MINK1 (misshapen like kinase 1)
- SUMO1 (small ubiquitin like modifier 1)
- KLHL25 (kelch like family member 25)
- TNPO2 (transportin 2)
- SLC25A36 (solute carrier family 25 member 36)
- PEDS1-UBE2V1 (PEDS1-UBE2V1 readthrough)
- DNAJC8 (DnaJ heat shock protein family (Hsp40) member C8)
- NEGR1 (neuronal growth regulator 1)
- SLC38A4 (solute carrier family 38 member 4)
- C3orf80 (chromosome 3 open reading frame 80)
- CDC5L (cell division cycle 5 like)
- PIGS (phosphatidylinositol glycan anchor biosynthesis class S)
- SH3TC2 (SH3 domain and tetratricopeptide repeats 2)
- UBE2V1 (ubiquitin conjugating enzyme E2 V1)
- ERGIC2 (ERGIC and golgi 2)
- RAB7A (RAB7A, member RAS oncogene family)
- GABARAP (GABA type A receptor-associated protein)
- BACE2 (beta-secretase 2)
- PEDS1 (plasmanylethanolamine desaturase 1)
- PNRC1 (proline rich nuclear receptor coactivator 1)
- PSMD3 (proteasome 26S subunit, non-ATPase 3)
- ACADSB (acyl-CoA dehydrogenase short/branched chain)
- NCBP3 (nuclear cap binding subunit 3)
- ARSK (arylsulfatase family member K)
- FURIN (furin, paired basic amino acid cleaving enzyme)
- ZC3HAV1L (ZC3HAV1 like)
- FARSA (phenylalanyl-tRNA synthetase subunit alpha)
- EFNA1 (ephrin A1)
- MAVS (mitochondrial antiviral signaling protein)
- MEX3A (mex-3 RNA binding family member A)

Weak evidence from PAR-CLIP, PMID 24398324 (2):
- RNF44 (ring finger protein 44)
- LONRF3 (LON peptidase N-terminal domain and ring finger 3)

Weak evidence from PAR-CLIP, PMID 26701625 (31):
SLC25A6, NACC1, SOCS7, FBXL19, MAOB, CCND1, HIC2, KMT2D, STIP1, GAN, JAKMIP3, MEF2D, CCAR2, IQCE, SENP2, ELL, HDGF, ECE1, GPR61, CHD3, GPR183, RNF187, ZBED1, TMEM127, JUND,
MCL1, LMNB2, TEX261, PEX26, MLF2, RAB3A

Weak evidence from PAR-CLIP, PMID 27292025 (4):
- FHL2 (four and a half LIM domains 2)
- NUCLEOLIN (nucleolin multifunctional protein)
- YPEL4 (yippee like 4)
- GRK2 (G protein-coupled receptor kinase 2)
